A drug

## Properties
* Formula: C6892H10592N1788O2150S40
* Exact mass: 154084.3283
* Mol weight: 154179.19
* Type: Antibody-drug conjugate

## Efficacy
* Antineoplastic

## Targets
* B7H4 (VTCN1)
* TOP1

## Pathways of the targets
* Cell adhesion molecules (hsa04514)

The drug described above: Puxitatug samrotecan (USAN/INN)
KEGG drug D12927

## Classification
* Target-based classification of drugs > Cell surface molecules and ligands > Other cell surface molecules > Immune checkpoints > B7H4 (VTCN1)
* Target-based classification of drugs > Enzymes > Isomerases (EC5) > DNA topoisomerase > TOP1

## Cross-references
* CAS: 2760250-80-2
* PubChem: 497621340
